Reaction: GDP + globo H = GDP-L-fucose + Galactosylgloboside
Not balanced or not checked.
Compounds:
- GDP (MNXM1103287; keggG:G10620)
- globo H (MNXM13344; metacycM:Globo-H), C57H99N2O32*, charge 0, SMILES [*]C(=O)N[C@@H](CO[C@@H]1O[C@H](CO)[C@@H](O[C@@H]2O[C@H](CO)[C@H](O[C@H]3O[C@H](CO)[C@H](O)[C@H](O[C@@H]4O[C@H](CO)[C@H](O)[C@H](O[C@@H]5O[C@H](CO)[C@H](O)[C@H](O)[C@H]5O[C@H]5O[C@@H](C)[C@@H](O)[C@@H](O)[C@@H]5O)[C@H]4NC(C)=O)[C@H]3O)[C@H](O)[C@H]2O)[C@H](O)[C@H]1O)[C@H](O)/C=C/CCCCCCCCCCCCC
- GDP-L-fucose (MNXM731357; keggG:G10615)
- Galactosylgloboside (MNXM736132; keggG:G00097)

The same reaction in each source database:
- KEGG: GDP-L-fucose + Galactosylgloboside <=> GDP + Globo-H

Names: type 1 galactoside alpha-(1,2)-fucosyltransferase
EC numbers: 2.4.1.69 (type 1 galactoside alpha-(1,2)-fucosyltransferase)
Source identifiers: KEGG R05968
MetaNetX MNXR149422
